MNXR186175: reaction in the MetaNetX namespace

Reaction: divinyl chlorophyllide a (MNXM1107681) + 2 ADP (MNXM40333) + 2 Oxidized-ferredoxins (MNXM588581) + 2 phosphate (MNXM9) = H(+) (MNXM1) + 2 ATP (MNXM3) + 2 Reduced-ferredoxins (MNXM681091) + Divinylprotochlorophyllide (MNXM741308) + 2 H2O (WATER)
Mass and charge balanced.

The same reaction in each source database:
- ModelSEED rxn45223: 2 ADP + 2 Phosphate + Divinyl chlorophyllide a + 2 Oxidized-ferredoxins = 2 H2O + 2 ATP + Divinylprotochlorophyllide + 2 Reduced-ferredoxins
